RAGE in the Pathogenesis of Neurological Disorders
Role of RAGE in the Pathogenesis of Neurological Disorders. Judyta Juranek, et al. Neurosci Bull. 2022 Oct;38(10):1248-1262. PMC9554177, F4

RAGE-activation-dependent signaling is present in numerous disorders of the nervous system. The diseases noted in the text are divided into two tables based on the location of the pathological changes. The RAGE ligands listed are assigned to specific conditions. Pro-inflammatory RAGE ligands such as S100A, S100B, and HMGB1 participate in the development of disease by binding to RAGE. Although in some circumstances, low and slightly raised levels of a given molecule may have a neuroprotective, pro-regenerative effect on the neuronal system, excessive levels lead to pathological pathway activation. A Chemo-induced neuropathy is an exemplary peripheral nervous system (PNS) disease. The figure presents multiple mechanisms that lead to neurodegeneration. Paclitaxel is an anti-cancer drug that causes an increased expression of RAGE in the DRG (1). At the same time, it increases the expression of HMGB1 in macrophages (2). Oxaliplatin has a similar effect on non-macrophage cells (3), as it increases the production of HMGB1. Interestingly, recent research provides data suggesting that papaverine treatment increases neuronal recovery, which helps in alleviating neuropathic pain (4). B Multiple sclerosis is an exemplary CNS neurodegenerative disease. Microglial RAGE binds to S100A8/A9, activating NF-κB via JNK/ERK pathway, which then increases the production of inflammatory cytokines. Moreover, due to metabolic changes, astrocytes produce excessive AGEs, which also bind to RAGE on microglia and macrophages within the lesion. Subsequently, this leads to demyelination along with inflammation, to further neurodegeneration and health decline.
